MNXR145350: L-amino acid ligase (ser-leu)

Reaction: L-leucine (MNXM1106761) + ATP (MNXM3) + L-serine (MNXM737787) = ADP (MNXM40333) + Ser-Leu (MNXM732573) + phosphate (MNXM9)
Not balanced or not checked.
Compounds:
- L-leucine (MNXM1106761; chebi:57427), C6H13NO2, charge 0, SMILES CC(C)C[C@H]([NH3+])C(=O)[O-]
- ATP (MNXM3; chebi:30616), C10H12N5O13P3, charge -4, SMILES NC1=NC=NC2=C1N=CN2[C@@H]1O[C@H](COP(=O)([O-])OP(=O)([O-])OP(=O)([O-])[O-])[C@@H](O)[C@H]1O
- L-serine (MNXM737787; chebi:33384), C3H7NO3, charge 0, SMILES [NH3+][C@@H](CO)C(=O)[O-]
- ADP (MNXM40333; chebi:456216), C10H12N5O10P2, charge -3, SMILES NC1=NC=NC2=C1N=CN2[C@@H]1O[C@H](COP(=O)([O-])OP(=O)([O-])[O-])[C@@H](O)[C@H]1O
- Ser-Leu (MNXM732573; seedM:cpd15627)
- phosphate (MNXM9; chebi:43474), HO4P, charge -2, SMILES [H]OP(=O)([O-])[O-]

The same reaction in each source database:
- ModelSEED rxn09902 (L-amino acid ligase (ser-leu); LAAL14): ATP + L-Serine + L-Leucine = ADP + Phosphate + H+ + Ser-Leu
